Reaction: UDP-N-acetyl-alpha-D-galactosamine + GT3 = UDP + GT2
Not balanced or not checked.
Compounds:
- UDP-N-acetyl-alpha-D-galactosamine (MNXM1100890; chebi:67138), C17H25N3O17P2, charge -2, SMILES CC(=O)N[C@H]1[C@@H](OP(=O)([O-])OP(=O)([O-])OC[C@H]2O[C@@H](N3C=CC(=O)NC3=O)[C@H](O)[C@@H]2O)O[C@H](CO)[C@H](O)[C@@H]1O
- GT3 (MNXM163403; biggM:gt3_cho)
- UDP (MNXM1102128; chebi:58223), C9H11N2O12P2, charge -3, SMILES O=C1C=CN([C@@H]2O[C@H](COP(=O)([O-])OP(=O)([O-])[O-])[C@@H](O)[C@H]2O)C(=O)N1
- GT2 (MNXM163402; keggG:G00119)

The same reaction in each source database:
- BiGG: H+ + UDP C9H11N2O12P2 + GT2 = UDP-N-acetyl-D-galactosamine + GT3
- ModelSEED: UDP-N-acetyl-D-galactosamine + GT3 = UDP + GT2

Names: Beta-1,4 N-acetylgalactosaminyltransferase

Source identifiers: BiGG GALGT4_cho, ModelSEED rxn39551
MetaNetX MNXR183022
